Organism: Escherichia coli K-12

## Transport
L-Aspartic acid: Periplasmic Space => Cytosol; Hydrogen Ion: Periplasmic Space => Cytosol; transporter in Inner Membrane

## Function
Involved in symporter activity. Responsible for the aerobic transport of the dicarboxylates fumarate, L- and D-malate and to a lesser extent succinate, from the periplasm across the inner membrane.

Enzyme or complex: C4 dicarboxylate / orotate:H+ symporter (Aerobic C4-dicarboxylate transport protein, dctA, UniProt P0A830)